microcin B17 (cpd47480) in ModelSEED biochemistry

formula C118H156N48O45S4, charge 0, mass 3095.065; SMILES CC[C@H](C)[C@H](NC(=O)CNC(=O)[C@@H]([NH3+])C(C)C)C(=O)NCC(=O)NCC(=O)NCC(=O)NCC(=O)NCC(=O)NCC(=O)NCC(=O)NCC(=O)NCC(=O)NCc1nc(-c2nc(C(=O)NCC(=O)NCC(=O)N[C@@H](CCC(N)=O)C(=O)NCC(=O)NCC(=O)NCc3nc(C(=O)NCC(=O)NCc4csc(C(=O)N[C@@H](CO)C(=O)N[C@@H](CC(N)=O)C(=O)NCc5nc(-c6nc(C(=O)NCC(=O)NCC(=O)N[C@@H](CC(N)=O)C(=O)NCC(=O)NCc7nc(C(=O)NCC(=O)NCc8nc(C(=O)NCC(=O)N[C@@H](CO)C(=O)N[C@H](Cc9cnc[nH]9)C(=O)N[C@@H](C(=O)[O-])[C@@H](C)CC)co8)co7)co6)cs5)n4)cs3)cs2)co1; InChIKey HZJGNLNFVMFMSV-SEOXQHOUSA-N

MetaCyc CPD-22805

Formed in:
- H2O + microcin B17 precursor peptide containing azole residues <=> Peptides-holder + microcin B17 (rxn57412)
- H+ [outside] + microcin B17 [inside] <=> H+ [inside] + microcin B17 [outside] (rxn59369)